Transcriptional activator protein LysR (lysR, b2839, UniProt P03030)

Organism: Escherichia coli K-12 MG1655
General function: transcription, DNA-templated
Specific function: This protein activates the transcription of the lysA gene encoding diaminopimelate decarboxylase. LysR is also a negative regulator of its own expression.

Gene Ontology:
Function: cytoplasm; DNA binding; lysine biosynthetic process via diaminopimelate; positive regulation of gene expression; sequence-specific DNA binding transcription factor activity; transcription, DNA-templated